MNXR136265: anteisopentadecanoyl-Phosphatidylglycerophosphate phosphohydrolase

Reaction: Dianteisopentadecanoylphosphatidylglycerophosphate (MNXM11360) + H2O (WATER) = Dianteisopentadecanoylphosphatidylglycerol (MNXM5125) + phosphate (MNXM9)
Not balanced or not checked.
Compounds:
- Dianteisopentadecanoylphosphatidylglycerophosphate (MNXM11360; seedM:cpd15720)
- H2O (WATER; mnx:WATER), H2O, charge 0, SMILES [H]O[H]
- Dianteisopentadecanoylphosphatidylglycerol (MNXM5125; seedM:cpd15726)
- phosphate (MNXM9; chebi:43474), HO4P, charge -2, SMILES [H]OP(=O)([O-])[O-]
EC numbers: 3.1.3.27 (phosphatidylglycerophosphatase)

The same reaction in each source database:
- ModelSEED rxn10269 (anteisopentadecanoyl-Phosphatidylglycerophosphate phosphohydrolase): H2O + Dianteisopentadecanoylphosphatidylglycerophosphate = Phosphate + H+ + Dianteisopentadecanoylphosphatidylglycerol
